Starch and sucrose metabolism in Ligilactobacillus salivarius DSM 20555 = ATCC 11741
Subsystem of Koduru2022 - Lactobacillus salivarius ATCC 11741 (BioModels MODEL2210190008), a genome-scale metabolic model of Ligilactobacillus salivarius DSM 20555 = ATCC 11741. It holds 21 reactions and 14 genes.

reaction | equation | compartment | EC | gene rule | PMID
fructose-1-phosphate kinase | ATP + D-Fructose 1-phosphate -> ADP + D-Fructose 1,6-bisphosphate + H+ | cytoplasm | 2.7.1.56 | COBRAProtein174 | -
alpha-glucoside glucohydrolase | H2O + Sucrose -> D-Fructose + D-Glucose | cytoplasm | 3.2.1.48 | COBRAProtein304 | -
maltose phosphorylase | Maltose + Phosphate <-> beta-D-Glucose 1-phosphate + D-Glucose | cytoplasm | 2.4.1.8 | COBRAProtein303 | -
trehalose-6-phosphate hydrolase | H2O + alpha,alpha'-Trehalose 6-phosphate -> D-Glucose 6-phosphate + D-Glucose | cytoplasm | 3.2.1.93 | COBRAProtein304 or COBRAProtein305 or COBRAProtein464 or COBRAProtein226 or COBRAProtein591 | -
R03634 | H2O + Stachyose -> D-Galactose + 14 H+ + Raffinose | cytoplasm | - | COBRAProtein203 | -
invertase, cytoplasmic | H2O + Raffinose -> D-Fructose + Melibiose | cytoplasm | 3.2.1.26 | COBRAProtein179 | -
exo alfa-1,4-glucosidase or trehalase | H2O + Trehalose -> 2 D-Glucose | extracellular | 3.2.1.28 | COBRAProtein464 | -
exo alpha-glucosidase | H2O + Maltose -> 2 D-Glucose | extracellular | 3.2.1.20 | COBRAProtein304 | - Closed in the default model.
1,4-alpha-D-Glucan glucanohydrolase | H2O + Starch -> D-Glucose + Starch, structure 2 (1,6-{2[1,4-Glc], [1,4-Glc]}) | cytoplasm | 3.2.1.1 | COBRAProtein464 | -
oligo-1,6-glucosidase (strch2 ->strch3), extracellular | H2O + Starch, structure 2 (1,6-{2[1,4-Glc], [1,4-Glc]}) -> D-Glucose + Maltose | cytoplasm | 3.2.1.10 | COBRAProtein304 | -
alpha-glucosidase | H2O + Maltose -> 2 D-Glucose | cytoplasm | 3.2.1.20 | COBRAProtein304 or COBRAProtein305 | -
beta-fructofuranosidase(Kestose) | H2O + Kestose 6 phosphate -> D-Fructose + Sucrose 6-phosphate | cytoplasm | 3.2.1.26 | COBRAProtein179 | -
beta-fructofuranosidase | H2O + Sucrose 6-phosphate -> D-Fructose + D-Glucose 6-phosphate | cytoplasm | 3.2.1.26 | COBRAProtein179 | -
1 4 alpha glucan branching enzyme | 14glun -> H2O + glygn1 | cytoplasm | - | COBRAProtein304 or COBRAProtein305 or COBRAProtein464 or COBRAProtein226 or COBRAProtein591 or COBRAProtein227 | -
glycogen phosphorylase | Phosphate + glygn1 -> D-Glucose 1-phosphate | cytoplasm | 2.4.1.1 | COBRAProtein225 | -
glucose-1-phosphate adenylyltransferase | ATP + D-Glucose 1-phosphate + H+ -> ADPglucose + Diphosphate | cytoplasm | 2.7.7.27 | COBRAProtein229 and COBRAProtein230 | -
glycogen synthase (ADPGlc) | ADPglucose -> ADP + Glycogen + H+ | cytoplasm | 2.4.1.21 | COBRAProtein228 and COBRAProtein227 | -
1,4-alpha-glucan branching enzyme (glygn1 -> glygn2) | glygn1 -> glygn2 | cytoplasm | - | COBRAProtein304 or COBRAProtein305 or COBRAProtein464 or COBRAProtein226 or COBRAProtein591 or COBRAProtein227 | -
GLCNMLTHYD | H2O + strch1 -> D-Glucose + Maltose | cytoplasm | - | COBRAProtein305 or COBRAProtein226 or COBRAProtein591 | -
Sucrose hydrolyzing enzyme | H2O + Sucrose -> D-Fructose + D-Glucose | cytoplasm | 2.4.1.10, 2.4.1.4, 2.4.1.9 | COBRAProtein179 | -
cyclodextrinase | H2O + cyclodextrins -> maltodextrins | cytoplasm | - | COBRAProtein304 or COBRAProtein305 or COBRAProtein464 | -

Genes: COBRAProtein174, COBRAProtein179, COBRAProtein225, COBRAProtein228, COBRAProtein227, COBRAProtein229, COBRAProtein230, COBRAProtein303, COBRAProtein304, COBRAProtein305, COBRAProtein464, COBRAProtein226, COBRAProtein591, COBRAProtein203